baumannoferrin biosynthesis (MetaCyc pathway; reactions matched in BKMS-react)

1. L-2,4-diaminobutanoate + 2-oxoglutarate = L-aspartate 4-semialdehyde + L-glutamate
   enzyme: diaminobutyrate-pyruvate transaminase (EC 2.6.1.46); diaminobutyrate-2-oxoglutarate transaminase (EC 2.6.1.76); diaminobutyrate decarboxylase (EC 4.1.1.86)
   note: Ectoine biosynthesis reaction step1, EctB; natural substrates
   ids: KEGG R06977; MetaCyc R101-RXN; SABIO-RK 7483; BRENDA BR29484
2. L-2,4-diaminobutanoate = propane-1,3-diamine + CO2
   enzyme: ornithine decarboxylase (EC 4.1.1.17) [Homo sapiens ODC1; Mus musculus Odc1; Saccharomyces cerevisiae S288C SPE1; Escherichia coli K-12 speC, speF]; lysine decarboxylase (EC 4.1.1.18) [Escherichia coli K-12 ldcC, cadA]; diaminobutyrate decarboxylase (EC 4.1.1.86)
   note: natural substrates
   ids: KEGG R07650; MetaCyc 4.1.1.86-RXN; SABIO-RK 15693; BRENDA BR48691,BS453453
3. L-2,4-diaminobutanoate + N1-citryl-N3-decanoyl-N3-hydroxy-1,3-diaminopropane + ATP = N5-2,4-diaminobutanoate-N1-citryl-N3-decanoyl-N3-hydroxy-1,3-diaminopropane + AMP + diphosphate + H+
   enzyme:  (EC 6.3.2)
   note: natural substrates
   ids: MetaCyc RXN-19506
4. L-2,4-diaminobutanoate + N1-citryl-N3-dec-2-enoyl-N3-hydroxy-1,3-diaminopropane + ATP = N5-2,4-diaminobutanoate-N1-citryl-N3-dec-2-enoyl-N3-hydroxy-1,3-diaminopropane + AMP + diphosphate + H+
   enzyme:  (EC 6.3.2)
   note: natural substrates
   ids: MetaCyc RXN-19511
5. N5-2,4-diaminobutanoate-N1-citryl-N3-decanoyl-N3-hydroxy-1,3-diaminopropane + 2-oxoglutarate + ATP = baumannoferrin B + AMP + diphosphate + H+
   enzyme:  (EC 6.3.2)
   note: natural substrates
   ids: MetaCyc RXN-19505
6. N5-2,4-diaminobutanoate-N1-citryl-N3-dec-2-enoyl-N3-hydroxy-1,3-diaminopropane + 2-oxoglutarate + ATP = baumannoferrin A + AMP + diphosphate + H+
   enzyme:  (EC 6.3.2)
   note: natural substrates
   ids: MetaCyc RXN-19512
7. N3-decanoyl-N3-hydroxy-1,3-diaminopropane + citrate + ATP = N1-citryl-N3-decanoyl-N3-hydroxy-1,3-diaminopropane + AMP + diphosphate + H+
   enzyme:  (EC 6.3.2)
   note: natural substrates
   ids: MetaCyc RXN-19507
8. N3-dec-2-enoyl-N3-hydroxy-1,3-diaminopropane + citrate + ATP = N1-citryl-N3-dec-2-enoyl-N3-hydroxy-1,3-diaminopropane + AMP + diphosphate + H+
   enzyme:  (EC 6.3.2)
   note: natural substrates
   ids: MetaCyc RXN-19510
9. (2E)-dec-2-enoyl-CoA + N-(3-aminopropyl)hydroxylamine = N3-dec-2-enoyl-N3-hydroxy-1,3-diaminopropane + coenzyme A
   enzyme:  (EC 2.3.1)
   note: natural substrates
   ids: MetaCyc RXN-19509
10. decanoyl-CoA + N-(3-aminopropyl)hydroxylamine = N3-decanoyl-N3-hydroxy-1,3-diaminopropane + coenzyme A
   enzyme:  (EC 2.3.1)
   note: natural substrates
   ids: MetaCyc RXN-19514
11. propane-1,3-diamine + dioxygen + NADPH = N-(3-aminopropyl)hydroxylamine + H2O + NADP+
   enzyme:  (EC 1.14.13.M65)
   note: natural substrates
   ids: MetaCyc RXN-682
Gene names in square brackets are Swiss-Prot proteins with that EC number.